# hsa-miR-365
Organism: Homo sapiens
Identifier: MIMAT0000710

Regulation collected from pathway and interaction resources:
- NFE2L2 (Nuclear factor erythroid 2-related factor 2) regulates transcription of hsa-miR-365 [TransmiR; PMID 22581777]